MNXR118213: spinosyn rhamnosyl tetracyclic macrolactone synthase

Reaction: rhamnosyl tetracyclic spinosyn pseudoaglycone = rhamnosyl tricyclic spinosyn pseudoaglycone
Mass and charge balanced.
Compounds:
- rhamnosyl tetracyclic spinosyn pseudoaglycone (MNXM97605; metacycM:CPD-14631), C30H44O9, charge 0, SMILES CC[C@H]1CCC[C@H](O)[C@@H](C)C(=O)C2=C[C@@H]3[C@@H](C=C[C@@H]4C[C@@H](O[C@@H]5O[C@@H](C)[C@H](O)[C@@H](O)[C@H]5O)C[C@@H]34)[C@@H]2CC(=O)O1
- rhamnosyl tricyclic spinosyn pseudoaglycone (MNXM97606; metacycM:CPD-14630), C30H44O9, charge 0, SMILES CC[C@H]1CCC[C@H](O)[C@@H](C)C(=O)/C=C/[C@H]2[C@@H]3C[C@H](O[C@@H]4O[C@@H](C)[C@H](O)[C@@H](O)[C@H]4O)C[C@H]3C=C[C@H]2/C=C/C(=O)O1

The same reaction in each source database:
- MetaCyc RXN-13630 (spinosyn rhamnosyl tetracyclic macrolactone synthase): rhamnosyl tricyclic spinosyn pseudoaglycone => rhamnosyl tetracyclic spinosyn pseudoaglycone
- ModelSEED rxn43795 (spinosyn rhamnosyl tetracyclic macrolactone synthase): (2R,3aS,5aS,10S,14S,15R,18aS,18bR)-10-ethyl-14-hydroxy-15-methyl-2-{[(3R,4R,5R,6S)-3,4,5-trihydroxy-6-methyloxan-2-yl]oxy}-1H,2H,3H,3aH,5aH,8H,10H,11H,12H,13H,14H,15H,16H,18aH,18bH-indeno[5,4-e]oxacyclopentadecane-8,16-dione = (2R,3aS,5aR,5bS,9S,13S,14R,16aS,16bR)-9-ethyl-13-hydroxy-14-methyl-2-{[(3R,4R,5R,6S)-3,4,5-trihydroxy-6-methyloxan-2-yl]oxy}-1H,2H,3H,3aH,5aH,5bH,6H,7H,9H,10H,11H,12H,13H,14H,15H,16aH,16bH-as-indaceno[3,2-d]oxacyclododecane-7,15-dione
